RHEA:34799: 3-oxo-5,6-didehydrosuberyl-CoA thiolase

Enzyme classification: EC 2.3.1.223, 3-oxo-5,6-didehydrosuberyl-CoA thiolase
Equation: 2,3-didehydroadipoyl-CoA + acetyl-CoA = 3-oxo-5,6-didehydrosuberyl-CoA + CoA
Participants:
- 2,3-didehydroadipoyl-CoA [2,3-didehydroadipoyl-CoA(5−)]: CHEBI:71044; formula C27H37N7O19P3S, charge -5; SMILES CC(C)(COP(=O)([O-])OP(=O)([O-])OC[C@H]1O[C@@H](n2cnc3c(N)ncnc32)[C@H](O)[C@@H]1OP(=O)([O-])[O-])[C@@H](O)C(=O)NCCC(=O)NCCSC(=O)C=CCCC(=O)[O-]
- acetyl-CoA [acetyl-CoA(4−)]: CHEBI:57288; formula C23H34N7O17P3S, charge -4; SMILES CC(=O)SCCNC(=O)CCNC(=O)[C@H](O)C(C)(C)COP(=O)([O-])OP(=O)([O-])OC[C@H]1O[C@@H](n2cnc3c(N)ncnc32)[C@H](O)[C@@H]1OP(=O)([O-])[O-]
- 3-oxo-5,6-didehydrosuberyl-CoA [3-oxo-5,6-dehydrosuberyl-CoA(5−)]: CHEBI:63255; formula C29H39N7O20P3S, charge -5; SMILES CC(C)(COP(=O)([O-])OP(=O)([O-])OC[C@H]1O[C@@H](n2cnc3c(N)ncnc32)[C@H](O)[C@@H]1OP(=O)([O-])[O-])[C@@H](O)C(=O)NCCC(=O)NCCSC(=O)CC(=O)CC=CCC(=O)[O-]
- CoA [coenzyme A(4−)]: CHEBI:57287; formula C21H32N7O16P3S, charge -4; SMILES CC(C)(COP(=O)([O-])OP(=O)([O-])OC[C@H]1O[C@@H](n2cnc3c(N)ncnc32)[C@H](O)[C@@H]1OP(=O)([O-])[O-])[C@@H](O)C(=O)NCCC(=O)NCCS
Reaction SMILES (left to right): [H]C(CCC(=O)[O-])=C([H])C(=O)SCCNC(=O)CCNC(=O)[C@H](O)C(C)(C)COP(=O)([O-])OP(=O)([O-])OC[C@H]1O[C@@H](N2C=NC3=C2N=CN=C3N)[C@H](O)[C@@H]1OP(=O)([O-])[O-].CC(=O)SCCNC(=O)CCNC(=O)[C@H](O)C(C)(C)COP(=O)([O-])OP(=O)([O-])OC[C@H]1O[C@@H](N2C=NC3=C2N=CN=C3N)[C@H](O)[C@@H]1OP(=O)([O-])[O-]>>[H]C(CC(=O)[O-])=C([H])CC(=O)CC(=O)SCCNC(=O)CCNC(=O)[C@H](O)C(C)(C)COP(=O)([O-])OP(=O)([O-])OC[C@H]1O[C@@H](N2C=NC3=C2N=CN=C3N)[C@H](O)[C@@H]1OP(=O)([O-])[O-].CC(C)(COP(=O)([O-])OP(=O)([O-])OC[C@H]1O[C@@H](N2C=NC3=C2N=CN=C3N)[C@H](O)[C@@H]1OP(=O)([O-])[O-])[C@@H](O)C(=O)NCCC(=O)NCCS
Status: approved, chemically balanced.
Gene Ontology function: GO:0003988 acetyl-CoA C-acyltransferase activity
Cross-references: EcoCyc RXN0-6512; MetaCyc RXN0-6512; KEGG R09839
Specific form of: an acyl-CoA + acetyl-CoA = a 3-oxoacyl-CoA + CoA (RHEA:21564)

Enzymes curated in Swiss-Prot (1 proteins, 1 organisms):
- Escherichia coli (strain K12): paaJ, 3-oxoadipyl-CoA/3-oxo-5,6-dehydrosuberyl-CoA thiolase (P0C7L2; experimental; PMID:17259607, PMID:20660314)

Literature: PMID:20660314
